Candidate Homo sapiens genes, from OCR of the figure and alias matching: MID1, CNA1, RCN1, RCN2

Caption: Proposed roles of the calcineurin signaling cascade in stress responses, drug tolerance, and virulence in C. glabrata. Calcineurin and Crz1 are required for various stress responses, including thermotolerance, ER stress, echinocandin tolerance, cell membrane integrity, and virulence. Calcineurin also exhibits Crz1-independent functions, including pH homeostasis and optimal growth in serum. Calcineurin (Cna1 or Cnb1) suppresses calcium tolerance, whereas Crz1 inhibits azole tolerance. Regulator of calcineurin 1 (Rcn1) is an endogenous positive regulator of calcineurin that participates in the control of multiple cellular processes, including thermotolerance, ER stress, and echinocandin tolerance. Rcn2 acts as a feedback inhibitor of calcineurin function in calcium tolerance. Solid arrows represent promoting functions, and bar-headed arrows represent inhibitory functions within the calcineurin signaling cascade. The dotted arrow represents function as seen in S. cerevisiae, but undetermined in C. glabrata.
Paper: Convergent Evolution of Calcineurin Pathway Roles in Thermotolerance and Virulence in Candida glabrata. Ying-Lien Chen, et al. G3 (Bethesda). 2012 Jun;2(6):675-691. PMC3362297, Figure 11
Pathway figure: Proposed roles of the calcineurin signaling cascade in stress responses, drug tolerance, and virulence in C
